alpha-keto-beta-methylvaleric acid
Mus musculus, Comparative Toxicogenomics Database, MeSH C016211

Interactions in context:
- LEPR affects the abundance of alpha-keto-beta-methylvaleric acid (PMID 20567778)

Effects on cell and tissue processes:
- [Benzene affects oxoacid metabolic process] which results in decreased abundance of alpha-keto-beta-methylvaleric acid, in Serum (PMID 38866309)
- IGF2BP1 protein inhibits the reaction [[Benzene affects oxoacid metabolic process] which results in decreased abundance of alpha-keto-beta-methylvaleric acid], in Serum (PMID 38866309)
